# B0024.13, Protein B0024.13 (Caenorhabditis elegans)

Lipid-related gene in the LIPID MAPS Proteome Database (LMP007879). Gene ID 179438. UniProt Q17428.

Synonyms: CELE_B0024.13
Alternate names: Protein B0024.13
EC Number: 1.3.1.94
Catalytic Activity: Ditrans,polycis-dolichol + NADP(+) = ditrans,polycis-polyprenol + NADPH.
Function: Plays a key role in early steps of protein N-linked glycosylation by being required for the conversion of polyprenol into dolichol. Dolichols are required for the synthesis of dolichol-linked monosaccharides and the oligosaccharide precursor used for N-glycosylation. Acts as a polyprenol reductase that promotes the reduction of the alpha-isoprene unit of polyprenols into dolichols in a NADP-dependent mechanism (By similarity). {ECO:0000250}.
Pathway: Protein modification; protein glycosylation.
Similarity: Belongs to the steroid 5-alpha reductase family. Polyprenol reductase subfamily. {ECO:0000305}.
Subcellular Location: Endoplasmic reticulum membrane {ECO:0000250}; Multi-pass membrane protein {ECO:0000250}.
Reactome pathways: Androgen biosynthesis; Metabolism of steroid hormones and vitamin D; Synthesis of Dolichyl-phosphate; Synthesis of substrates in N-glycan biosythesis
GO function: oxidoreductase activity, acting on the CH-CH group of donors (IEA)
GO process: dolichol metabolic process (ISS); dolichol-linked oligosaccharide biosynthetic process (ISS); polyprenol catabolic process (ISS); protein glycosylation (IEA)
GO component: endoplasmic reticulum (IEA); integral component of membrane (IEA)
Domains: 3-oxo-5-alpha-steroid 4-dehydrogenase, C-terminal